anthranilate phosphoribosyltransferase
Rhea reaction RHEA:11768 (part 3 of 3)

Enzyme classification: EC 2.4.2.18, anthranilate phosphoribosyltransferase
Equation: N-(5-phospho-beta-D-ribosyl)anthranilate + diphosphate = 5-phospho-alpha-D-ribose 1-diphosphate + anthranilate
Left side:
- N-(5-phospho-beta-D-ribosyl)anthranilate [N-(5-phosphonato-β-D-ribosyl)anthranilate]: CHEBI:18277; formula C12H13NO9P, charge -3; SMILES O=C([O-])c1ccccc1N[C@@H]1O[C@H](COP(=O)([O-])[O-])[C@@H](O)[C@H]1O
- diphosphate [diphosphate(3−)]: CHEBI:33019; formula HO7P2, charge -3; SMILES O=P([O-])([O-])OP(=O)([O-])O
Right side:
- 5-phospho-alpha-D-ribose 1-diphosphate [5-O-phosphonato-α-D-ribofuranosyl diphosphate(5−)]: CHEBI:58017; formula C5H8O14P3, charge -5; SMILES O=P([O-])([O-])OC[C@H]1O[C@H](OP(=O)([O-])OP(=O)([O-])[O-])[C@H](O)[C@@H]1O
- anthranilate: CHEBI:16567; formula C7H6NO2, charge -1; SMILES Nc1ccccc1C(=O)[O-]
Reaction SMILES (left to right): O=C([O-])C1=CC=CC=C1N[C@@H]1O[C@H](COP(=O)([O-])[O-])[C@@H](O)[C@H]1O.O=P([O-])([O-])OP(=O)([O-])O>>O=P([O-])([O-])OC[C@H]1O[C@H](OP(=O)([O-])OP(=O)([O-])[O-])[C@H](O)[C@@H]1O.NC1=C(C(=O)[O-])C=CC=C1
Status: approved, chemically balanced.
Gene Ontology function: GO:0004048 anthranilate phosphoribosyltransferase activity
Cross-references: EcoCyc PRTRANS-RXN; MetaCyc PRTRANS-RXN; KEGG R01073

- Prochlorococcus marinus (strain MIT 9515): trpD, Anthranilate phosphoribosyltransferase (A2BWT1; by sequence model)
- Prochlorococcus marinus (strain NATL1A): trpD, Anthranilate phosphoribosyltransferase (A2C1X5; by sequence model)
- Prochlorococcus marinus (strain NATL2A): trpD, Anthranilate phosphoribosyltransferase (Q46L78; by sequence model)
- Prochlorococcus marinus (strain SARG / CCMP1375 / SS120): trpD, Anthranilate phosphoribosyltransferase (Q7VCJ6; by sequence model)
- Prochlorococcus marinus subsp. pastoris (strain CCMP1986 / NIES-2087 / MED4): trpD, Anthranilate phosphoribosyltransferase (Q7TU90; by sequence model)
- Prosthecochloris aestuarii (strain DSM 271 / SK 413): trpD, Anthranilate phosphoribosyltransferase (B4S5K5; by sequence model)
- Proteus mirabilis (strain HI4320): trpD, Anthranilate phosphoribosyltransferase (B4EWH5; by sequence model)
- Pseudoalteromonas atlantica (strain T6c / ATCC BAA-1087): trpD, Anthranilate phosphoribosyltransferase (Q15RZ7; by sequence model)
- Pseudoalteromonas translucida (strain TAC 125): trpD, Anthranilate phosphoribosyltransferase (Q3IKY4; by sequence model)
- Pseudomonas aeruginosa (strain ATCC 15692 / DSM 22644 / CIP 104116 / JCM 14847 / LMG 12228 / 1C / PRS 101 / PAO1): trpD, Anthranilate phosphoribosyltransferase (P20574; by sequence model)
- Pseudomonas aeruginosa (strain LESB58): trpD, Anthranilate phosphoribosyltransferase (B7V608; by sequence model)
- Pseudomonas aeruginosa (strain UCBPP-PA14): trpD, Anthranilate phosphoribosyltransferase (Q02TB6; by sequence model)
- Pseudomonas entomophila (strain DSM 28517 / CCUG 61470 / CECT 7985 / L48): trpD, Anthranilate phosphoribosyltransferase (Q1IG00; by sequence model)
- Pseudomonas fluorescens (strain ATCC BAA-477 / NRRL B-23932 / Pf-5): trpD, Anthranilate phosphoribosyltransferase (Q4K502; by sequence model)
- Pseudomonas fluorescens (strain Pf0-1): trpD, Anthranilate phosphoribosyltransferase (Q3K5V3; by sequence model)
- Pseudomonas fluorescens (strain SBW25): trpD, Anthranilate phosphoribosyltransferase (C3K308; by sequence model)
- Pseudomonas paraeruginosa (strain DSM 24068 / PA7) (Pseudomonas aeruginosa (strain PA7)): trpD, Anthranilate phosphoribosyltransferase (A6UZF1; by sequence model)
- Pseudomonas putida (Arthrobacter siderocapsulatus): trpD, Anthranilate phosphoribosyltransferase (P20575; by sequence model)
- Pseudomonas putida (strain ATCC 47054 / DSM 6125 / CFBP 8728 / NCIMB 11950 / KT2440): trpD, Anthranilate phosphoribosyltransferase (Q88QR7; by sequence model)
- Pseudomonas putida (strain ATCC 700007 / DSM 6899 / JCM 31910 / BCRC 17059 / LMG 24140 / F1): trpD, Anthranilate phosphoribosyltransferase (A5VXL4; by sequence model)
- Pseudomonas putida (strain GB-1): trpD, Anthranilate phosphoribosyltransferase (B0KJB2; by sequence model)
- Pseudomonas putida (strain W619): trpD, Anthranilate phosphoribosyltransferase (B1JE35; by sequence model)
- Pseudomonas savastanoi pv. phaseolicola (strain 1448A / Race 6) (Pseudomonas syringae pv. phaseolicola (strain 1448A / Race 6)): trpD, Anthranilate phosphoribosyltransferase (Q48NP8; by sequence model)
- Pseudomonas syringae pv. syringae (strain B728a): trpD, Anthranilate phosphoribosyltransferase (Q4ZML2; by sequence model)
- Pseudomonas syringae pv. tomato (strain ATCC BAA-871 / DC3000): trpD, Anthranilate phosphoribosyltransferase (Q88A04; by sequence model)
- Psychrobacter sp. (strain PRwf-1): trpD, Anthranilate phosphoribosyltransferase (A5WFZ6; by sequence model)
- Psychromonas ingrahamii (strain DSM 17664 / CCUG 51855 / 37): trpD, Anthranilate phosphoribosyltransferase (A1STT2; by sequence model)
- Pyrobaculum aerophilum (strain ATCC 51768 / DSM 7523 / JCM 9630 / CIP 104966 / NBRC 100827 / IM2): trpD, Anthranilate phosphoribosyltransferase (Q8ZV45; by sequence model)
- Pyrobaculum arsenaticum (strain DSM 13514 / JCM 11321 / PZ6): trpD, Anthranilate phosphoribosyltransferase (A4WKR0; by sequence model)
- Pyrobaculum calidifontis (strain DSM 21063 / JCM 11548 / VA1): trpD, Anthranilate phosphoribosyltransferase (A3MVG6; by sequence model)
- Pyrobaculum islandicum (strain DSM 4184 / JCM 9189 / GEO3): trpD, Anthranilate phosphoribosyltransferase (A1RVT0; by sequence model)
- Pyrococcus abyssi (strain GE5 / Orsay): trpD, Anthranilate phosphoribosyltransferase (Q9V1G4; by sequence model)
- Pyrococcus furiosus (strain ATCC 43587 / DSM 3638 / JCM 8422 / Vc1): trpD, Anthranilate phosphoribosyltransferase (Q8U089; by sequence model)
- Ralstonia nicotianae (strain ATCC BAA-1114 / GMI1000) (Ralstonia solanacearum): trpD2, Anthranilate phosphoribosyltransferase 2 (Q8XS00; by sequence model); trpD1, Anthranilate phosphoribosyltransferase 1 (Q8XVE7; by sequence model)
- Ralstonia pickettii (strain 12J): trpD, Anthranilate phosphoribosyltransferase (B2UDK8; by sequence model)
- Rhizobium etli (strain ATCC 51251 / DSM 11541 / JCM 21823 / NBRC 15573 / CFN 42): trpD, Anthranilate phosphoribosyltransferase (Q2K880; by sequence model)
- Rhizobium etli (strain CIAT 652): trpD, Anthranilate phosphoribosyltransferase (B3Q0L2; by sequence model)
- Rhizobium johnstonii (strain DSM 114642 / LMG 32736 / 3841) (Rhizobium leguminosarum bv. viciae): trpD, Anthranilate phosphoribosyltransferase (Q1MGE2; by sequence model)
- Rhizobium leguminosarum bv. trifolii (strain WSM2304): trpD, Anthranilate phosphoribosyltransferase (B5ZPY6; by sequence model)
- Rhizobium meliloti (strain 1021) (Ensifer meliloti) (Sinorhizobium meliloti): trpD, Anthranilate phosphoribosyltransferase (Q92PS0; by sequence model)
- Rhizobium rhizogenes (strain K84 / ATCC BAA-868) (Agrobacterium radiobacter): trpD, Anthranilate phosphoribosyltransferase (B9JFD7; by sequence model)
- Rhodococcus jostii (strain RHA1): trpD, Anthranilate phosphoribosyltransferase (Q0SHN1; by sequence model)
- Rhodococcus opacus (strain B4): trpD, Anthranilate phosphoribosyltransferase (C1AU95; by sequence model)
- Rhodopirellula baltica (strain DSM 10527 / NCIMB 13988 / SH1): trpD, Anthranilate phosphoribosyltransferase (Q7UYS5; by sequence model)
- Rhodopseudomonas palustris (strain ATCC BAA-98 / CGA009): trpD, Anthranilate phosphoribosyltransferase (Q6N5T0; by sequence model)
- Rhodopseudomonas palustris (strain BisA53): trpD, Anthranilate phosphoribosyltransferase (Q07NF5; by sequence model)
- Rhodopseudomonas palustris (strain BisB18): trpD, Anthranilate phosphoribosyltransferase (Q215B8; by sequence model)
- Rhodopseudomonas palustris (strain BisB5): trpD, Anthranilate phosphoribosyltransferase (Q136D3; by sequence model)
- Rhodopseudomonas palustris (strain HaA2): trpD, Anthranilate phosphoribosyltransferase (Q2IWB1; by sequence model)
- Rhodopseudomonas palustris (strain TIE-1): trpD, Anthranilate phosphoribosyltransferase (B3Q6M8; by sequence model)
- Rhodospirillum rubrum (strain ATCC 11170 / ATH 1.1.1 / DSM 467 / LMG 4362 / NCIMB 8255 / S1): trpD, Anthranilate phosphoribosyltransferase (Q2RT49; by sequence model)
- Rippkaea orientalis (strain PCC 8801 / RF-1) (Cyanothece sp. (strain PCC 8801)): trpD, Anthranilate phosphoribosyltransferase (B7JX56; by sequence model)
- Roseiflexus castenholzii (strain DSM 13941 / HLO8): trpD, Anthranilate phosphoribosyltransferase (A7NL64; by sequence model)
- Roseiflexus sp. (strain RS-1): trpD, Anthranilate phosphoribosyltransferase (A5UT95; by sequence model)
- Roseobacter denitrificans (strain ATCC 33942 / OCh 114) (Erythrobacter sp. (strain OCh 114)) (Roseobacter denitrificans): trpD, Anthranilate phosphoribosyltransferase (Q163Y0; by sequence model)
- Rubrobacter xylanophilus (strain DSM 9941 / JCM 11954 / NBRC 16129 / PRD-1): trpD, Anthranilate phosphoribosyltransferase (Q1AU89; by sequence model)
- Ruegeria pomeroyi (strain ATCC 700808 / DSM 15171 / DSS-3) (Silicibacter pomeroyi): trpD, Anthranilate phosphoribosyltransferase (Q5LRH8; by sequence model)
- Ruegeria sp. (strain TM1040) (Silicibacter sp.): trpD, Anthranilate phosphoribosyltransferase (Q1GHJ3; by sequence model)
- Ruminiclostridium cellulolyticum (strain ATCC 35319 / DSM 5812 / JCM 6584 / H10) (Clostridium cellulolyticum): trpD, Anthranilate phosphoribosyltransferase (B8I0U9; by sequence model)
- Ruthia magnifica subsp. Calyptogena magnifica: trpD, Anthranilate phosphoribosyltransferase (A1AVF1; by sequence model)
- Saccharolobus islandicus (strain L.S.2.15 / Lassen #1) (Sulfolobus islandicus): trpD, Anthranilate phosphoribosyltransferase (C3MPW2; by sequence model)
- Saccharolobus islandicus (strain M.14.25 / Kamchatka #1) (Sulfolobus islandicus): trpD, Anthranilate phosphoribosyltransferase (C3MV89; by sequence model)
- Saccharolobus islandicus (strain M.16.27) (Sulfolobus islandicus): trpD, Anthranilate phosphoribosyltransferase (C3N5I8; by sequence model)
- Saccharolobus islandicus (strain M.16.4 / Kamchatka #3) (Sulfolobus islandicus): trpD, Anthranilate phosphoribosyltransferase (C4KH54; by sequence model)
- Saccharolobus islandicus (strain Y.G.57.14 / Yellowstone #1) (Sulfolobus islandicus): trpD, Anthranilate phosphoribosyltransferase (C3NE52; by sequence model)
- Saccharolobus islandicus (strain Y.N.15.51 / Yellowstone #2) (Sulfolobus islandicus): trpD, Anthranilate phosphoribosyltransferase (C3NHL1; by sequence model)
- Saccharophagus degradans (strain 2-40 / ATCC 43961 / DSM 17024): trpD, Anthranilate phosphoribosyltransferase (Q21MR4; by sequence model)
- Saccharopolyspora erythraea (strain ATCC 11635 / DSM 40517 / JCM 4748 / NBRC 13426 / NCIMB 8594 / NRRL 2338): trpD, Anthranilate phosphoribosyltransferase (A4FAC5; by sequence model)
- Salinibacter ruber (strain DSM 13855 / M31): trpD, Anthranilate phosphoribosyltransferase (Q2S1Z6; by sequence model)
- Salinispora arenicola (strain CNS-205): trpD, Anthranilate phosphoribosyltransferase (A8LYC4; by sequence model)
- Salinispora tropica (strain ATCC BAA-916 / DSM 44818 / JCM 13857 / NBRC 105044 / CNB-440): trpD, Anthranilate phosphoribosyltransferase (A4X9Z2; by sequence model)
- Salmonella typhimurium (strain LT2 / SGSC1412 / ATCC 700720): trpGD, Bifunctional protein TrpGD (P00905)
- Schizosaccharomyces pombe (strain 972 / ATCC 24843) (Fission yeast): trp4, Anthranilate phosphoribosyltransferase (O60122)
- Serratia marcescens: trpD, Anthranilate phosphoribosyltransferase (P12321)
- Serratia proteamaculans (strain 568): trpD, Anthranilate phosphoribosyltransferase (A8GF80; by sequence model)
- Shewanella amazonensis (strain ATCC BAA-1098 / SB2B): trpD, Anthranilate phosphoribosyltransferase (A1S7I0; by sequence model)
- Shewanella baltica (strain OS155 / ATCC BAA-1091): trpD, Anthranilate phosphoribosyltransferase (A3D628; by sequence model)
- Shewanella baltica (strain OS185): trpD, Anthranilate phosphoribosyltransferase (A6WPW9; by sequence model)
- Shewanella baltica (strain OS195): trpD, Anthranilate phosphoribosyltransferase (A9KTR5; by sequence model)
- Shewanella denitrificans (strain OS217 / ATCC BAA-1090 / DSM 15013): trpD, Anthranilate phosphoribosyltransferase (Q12LE4; by sequence model)
- Shewanella frigidimarina (strain NCIMB 400): trpD, Anthranilate phosphoribosyltransferase (Q084N6; by sequence model)
- Shewanella loihica (strain ATCC BAA-1088 / PV-4): trpD, Anthranilate phosphoribosyltransferase (A3QF71; by sequence model)
- Shewanella oneidensis (strain ATCC 700550 / JCM 31522 / CIP 106686 / LMG 19005 / NCIMB 14063 / MR-1): trpD, Anthranilate phosphoribosyltransferase (Q8ECV2; by sequence model)
- Shewanella putrefaciens (strain CN-32 / ATCC BAA-453): trpD, Anthranilate phosphoribosyltransferase (A4Y843; by sequence model)
- Shewanella sp. (strain ANA-3): trpD, Anthranilate phosphoribosyltransferase (A0KVD3; by sequence model)
- Shewanella sp. (strain MR-4): trpD, Anthranilate phosphoribosyltransferase (Q0HK79; by sequence model)
- Shewanella sp. (strain MR-7): trpD, Anthranilate phosphoribosyltransferase (Q0HWI1; by sequence model)
- Shewanella sp. (strain W3-18-1): trpD, Anthranilate phosphoribosyltransferase (A1RIE5; by sequence model)
- Shigella dysenteriae: trpG-TRPD, Anthranilate synthase component II (P00906)
- Shouchella clausii (strain KSM-K16) (Alkalihalobacillus clausii): trpD, Anthranilate phosphoribosyltransferase (Q5WGS4; by sequence model)
- Sinorhizobium fredii (strain NBRC 101917 / NGR234): trpD, Anthranilate phosphoribosyltransferase (C3MCF3; by sequence model)
- Sinorhizobium medicae (strain WSM419) (Ensifer medicae): trpD, Anthranilate phosphoribosyltransferase (A6U9C4; by sequence model)
- Sodalis glossinidius (strain morsitans): trpD, Anthranilate phosphoribosyltransferase (Q2NT50; by sequence model)
- Solibacter usitatus (strain Ellin6076): trpD, Anthranilate phosphoribosyltransferase (Q021N5; by sequence model)
- Sorangium cellulosum (strain So ce56) (Polyangium cellulosum (strain So ce56)): trpD, Anthranilate phosphoribosyltransferase (A9F0C1; by sequence model)
- Sphingopyxis alaskensis (strain DSM 13593 / LMG 18877 / RB2256) (Sphingomonas alaskensis): trpD, Anthranilate phosphoribosyltransferase (Q1GUW8; by sequence model)
- Staphylococcus aureus (strain COL): trpD, Anthranilate phosphoribosyltransferase (Q9RL77; by sequence model)
- Staphylococcus aureus (strain JH1): trpD, Anthranilate phosphoribosyltransferase (A6U1J1; by sequence model)
- Staphylococcus aureus (strain JH9): trpD, Anthranilate phosphoribosyltransferase (A5ISQ1; by sequence model)
- Staphylococcus aureus (strain MSSA476): trpD, Anthranilate phosphoribosyltransferase (Q6G9J0; by sequence model)
- Staphylococcus aureus (strain MW2): trpD, Anthranilate phosphoribosyltransferase (P66998; by sequence model)
- Staphylococcus aureus (strain Mu3 / ATCC 700698): trpD, Anthranilate phosphoribosyltransferase (A7X232; by sequence model)
- Staphylococcus aureus (strain Mu50 / ATCC 700699): trpD, Anthranilate phosphoribosyltransferase (P66996; by sequence model)
- Staphylococcus aureus (strain N315): trpD, Anthranilate phosphoribosyltransferase (P66997; by sequence model)
- Staphylococcus aureus (strain NCTC 8325 / PS 47): trpD, Anthranilate phosphoribosyltransferase (Q2FYR7; by sequence model)
- Staphylococcus aureus (strain Newman): trpD, Anthranilate phosphoribosyltransferase (A6QGS1; by sequence model)
- Staphylococcus aureus (strain USA300): trpD, Anthranilate phosphoribosyltransferase (Q2FH67; by sequence model)
- Staphylococcus carnosus (strain TM300): trpD, Anthranilate phosphoribosyltransferase (B9DP50; by sequence model)
- Staphylococcus epidermidis (strain ATCC 12228 / FDA PCI 1200): trpD, Anthranilate phosphoribosyltransferase (Q8CSN6; by sequence model)
- Staphylococcus epidermidis (strain ATCC 35984 / DSM 28319 / BCRC 17069 / CCUG 31568 / BM 3577 / RP62A): trpD, Anthranilate phosphoribosyltransferase (Q5HPH3; by sequence model)
- Staphylococcus haemolyticus (strain JCSC1435): trpD, Anthranilate phosphoribosyltransferase (Q4L676; by sequence model)
- Staphylococcus saprophyticus subsp. saprophyticus (strain ATCC 15305 / DSM 20229 / NCIMB 8711 / NCTC 7292 / S-41): trpD, Anthranilate phosphoribosyltransferase (Q49XH5; by sequence model)
- Stenotrophomonas maltophilia (strain K279a): trpD, Anthranilate phosphoribosyltransferase (B2FKL2; by sequence model)
- Stenotrophomonas maltophilia (strain R551-3): trpD, Anthranilate phosphoribosyltransferase (B4SLE9; by sequence model)
- Streptococcus gordonii (strain Challis / ATCC 35105 / BCRC 15272 / CH1 / DL1 / V288): trpD, Anthranilate phosphoribosyltransferase (A8AW02; by sequence model)
- Streptococcus mutans serotype c (strain ATCC 700610 / UA159): trpD, Anthranilate phosphoribosyltransferase (Q8DVF6; by sequence model)
- Streptococcus pneumoniae (strain 70585): trpD, Anthranilate phosphoribosyltransferase (C1C969; by sequence model)
- Streptococcus pneumoniae (strain ATCC 700669 / Spain 23F-1): trpD, Anthranilate phosphoribosyltransferase (B8ZN62; by sequence model)
- Streptococcus pneumoniae (strain ATCC BAA-255 / R6): trpD, Anthranilate phosphoribosyltransferase (P67000; by sequence model)
- Streptococcus pneumoniae (strain CGSP14): trpD, Anthranilate phosphoribosyltransferase (B2ISS4; by sequence model)
- Streptococcus pneumoniae (strain Hungary19A-6): trpD, Anthranilate phosphoribosyltransferase (B1I7T0; by sequence model)
- Streptococcus pneumoniae (strain JJA): trpD, Anthranilate phosphoribosyltransferase (C1CG45; by sequence model)
- Streptococcus pneumoniae (strain P1031): trpD, Anthranilate phosphoribosyltransferase (C1CMD6; by sequence model)
- Streptococcus pneumoniae (strain Taiwan19F-14): trpD, Anthranilate phosphoribosyltransferase (C1CT54; by sequence model)
- Streptococcus pneumoniae serotype 19F (strain G54): trpD, Anthranilate phosphoribosyltransferase (B5E7M6; by sequence model)
- Streptococcus pneumoniae serotype 2 (strain D39 / NCTC 7466): trpD, Anthranilate phosphoribosyltransferase (Q04IY6; by sequence model)
- Streptococcus pneumoniae serotype 4 (strain ATCC BAA-334 / TIGR4): trpD, Anthranilate phosphoribosyltransferase (P66999; by sequence model)
- Streptococcus sanguinis (strain SK36): trpD, Anthranilate phosphoribosyltransferase (A3CLL8; by sequence model)
- Streptococcus thermophilus (strain ATCC BAA-250 / LMG 18311): trpD, Anthranilate phosphoribosyltransferase (Q5M347; by sequence model)
- Streptococcus thermophilus (strain ATCC BAA-491 / LMD-9): trpD, Anthranilate phosphoribosyltransferase (Q03JB8; by sequence model)
- Streptococcus thermophilus (strain CNRZ 1066): trpD, Anthranilate phosphoribosyltransferase (Q5LYI4; by sequence model)
- Streptomyces avermitilis (strain ATCC 31267 / DSM 46492 / JCM 5070 / NBRC 14893 / NCIMB 12804 / NRRL 8165 / MA-4680): trpD, Anthranilate phosphoribosyltransferase (Q82AK1; by sequence model)
- Streptomyces coelicolor (strain ATCC BAA-471 / A3(2) / M145): trpD1, Anthranilate phosphoribosyltransferase 1 (O68608; by sequence model); trpD2, Anthranilate phosphoribosyltransferase 2 (Q9Z4W9; by sequence model)
- Streptomyces griseus subsp. griseus (strain JCM 4626 / CBS 651.72 / NBRC 13350 / KCC S-0626 / ISP 5235): trpD, Anthranilate phosphoribosyltransferase (B1VZR5; by sequence model)
- Stutzerimonas stutzeri (strain A1501) (Pseudomonas stutzeri): trpD, Anthranilate phosphoribosyltransferase (A4VHK0; by sequence model)
- Sulfolobus acidocaldarius (strain ATCC 33909 / DSM 639 / JCM 8929 / NBRC 15157 / NCIMB 11770): trpD, Anthranilate phosphoribosyltransferase (Q4J8X7; by sequence model)
- Sulfurihydrogenibium sp. (strain YO3AOP1): trpD, Anthranilate phosphoribosyltransferase (B2V751; by sequence model)
- Sulfurisphaera tokodaii (strain DSM 16993 / JCM 10545 / NBRC 100140 / 7) (Sulfolobus tokodaii): trpD, Anthranilate phosphoribosyltransferase (Q971Z7; by sequence model)
- Symbiobacterium thermophilum (strain DSM 24528 / JCM 14929 / IAM 14863 / T): trpD, Anthranilate phosphoribosyltransferase (Q67PJ9; by sequence model)
- Synechococcus elongatus (strain ATCC 33912 / PCC 7942 / FACHB-805) (Anacystis nidulans R2): trpD, Anthranilate phosphoribosyltransferase (Q31LB6; by sequence model)
- Synechococcus sp. (strain ATCC 27144 / PCC 6301 / SAUG 1402/1) (Anacystis nidulans): trpD, Anthranilate phosphoribosyltransferase (Q5N0L1; by sequence model)
- Synechococcus sp. (strain CC9311): trpD, Anthranilate phosphoribosyltransferase (Q0I9N0; by sequence model)
- Synechococcus sp. (strain CC9902): trpD, Anthranilate phosphoribosyltransferase (Q3AXD5; by sequence model)
- Synechococcus sp. (strain JA-2-3B'a(2-13)) (Cyanobacteria bacterium Yellowstone B-Prime): trpD, Anthranilate phosphoribosyltransferase (Q2JQ65; by sequence model)
- Synechococcus sp. (strain JA-3-3Ab) (Cyanobacteria bacterium Yellowstone A-Prime): trpD, Anthranilate phosphoribosyltransferase (Q2JWL5; by sequence model)
- Synechococcus sp. (strain RCC307): trpD, Anthranilate phosphoribosyltransferase (A5GTM6; by sequence model)
- Synechococcus sp. (strain WH7803): trpD, Anthranilate phosphoribosyltransferase (A5GKM1; by sequence model)
- Synechocystis sp. (strain ATCC 27184 / PCC 6803 / Kazusa): trpD, Anthranilate phosphoribosyltransferase (P73617; by sequence model)
- Syntrophobacter fumaroxidans (strain DSM 10017 / MPOB): trpD, Anthranilate phosphoribosyltransferase (A0LJ59; by sequence model)
- Syntrophomonas wolfei subsp. wolfei (strain DSM 2245B / Goettingen): trpD, Anthranilate phosphoribosyltransferase (Q0B006; by sequence model)
- Syntrophotalea carbinolica (strain DSM 2380 / NBRC 103641 / GraBd1) (Pelobacter carbinolicus): trpD, Anthranilate phosphoribosyltransferase (Q3A6L6; by sequence model)
- Teredinibacter turnerae (strain ATCC 39867 / T7901): trpD, Anthranilate phosphoribosyltransferase (C5BPA3; by sequence model)
- Thermoanaerobacter pseudethanolicus (strain ATCC 33223 / 39E) (Clostridium thermohydrosulfuricum): trpD, Anthranilate phosphoribosyltransferase (B0K8T3; by sequence model)
- Thermoanaerobacter sp. (strain X514): trpD, Anthranilate phosphoribosyltransferase (B0K2U2; by sequence model)
- Thermobifida fusca (strain YX): trpD, Anthranilate phosphoribosyltransferase (Q47R55; by sequence model)
- Thermococcus kodakarensis (strain ATCC BAA-918 / JCM 12380 / KOD1) (Pyrococcus kodakaraensis (strain KOD1)): trpD, Anthranilate phosphoribosyltransferase (Q9YGB4; by sequence model)
- Thermomicrobium roseum (strain ATCC 27502 / DSM 5159 / P-2): trpD, Anthranilate phosphoribosyltransferase (B9KXB8; by sequence model)
- Thermoplasma acidophilum (strain ATCC 25905 / DSM 1728 / JCM 9062 / NBRC 15155 / AMRC-C165): trpD, Anthranilate phosphoribosyltransferase (Q9HK06; by sequence model)
- Thermoplasma volcanium (strain ATCC 51530 / DSM 4299 / JCM 9571 / NBRC 15438 / GSS1): trpD, Anthranilate phosphoribosyltransferase (Q979V5; by sequence model)
- Thermosynechococcus vestitus (strain NIES-2133 / IAM M-273 / BP-1): trpD, Anthranilate phosphoribosyltransferase (Q8DI76; by sequence model)
- Thermotoga maritima (strain ATCC 43589 / DSM 3109 / JCM 10099 / NBRC 100826 / MSB8): trpGD, Bifunctional protein TrpGD (Q08654)
- Thermus thermophilus: trpD, Anthranilate phosphoribosyltransferase (P83827; by sequence model)
- Thermus thermophilus (strain ATCC 27634 / DSM 579 / HB8): trpD, Anthranilate phosphoribosyltransferase (Q5SH88; by sequence model)
- Thermus thermophilus (strain ATCC BAA-163 / DSM 7039 / HB27): trpD, Anthranilate phosphoribosyltransferase (Q72HJ6; by sequence model)
- Thioalkalivibrio sulfidiphilus (strain HL-EbGR7): trpD, Anthranilate phosphoribosyltransferase (B8GNI1; by sequence model)
- Thiobacillus denitrificans (strain ATCC 25259 / T1): trpD, Anthranilate phosphoribosyltransferase (Q3SGS1; by sequence model)
- Tolumonas auensis (strain DSM 9187 / NBRC 110442 / TA 4): trpD, Anthranilate phosphoribosyltransferase (C4LC91; by sequence model)
- Trichlorobacter lovleyi (strain ATCC BAA-1151 / DSM 17278 / SZ) (Geobacter lovleyi): trpD, Anthranilate phosphoribosyltransferase (B3E5V8; by sequence model)
- Trichodesmium erythraeum (strain IMS101): trpD, Anthranilate phosphoribosyltransferase (Q112P2; by sequence model)
- Trichormus variabilis (strain ATCC 29413 / PCC 7937) (Anabaena variabilis): trpD, Anthranilate phosphoribosyltransferase (Q3M4T0; by sequence model)
- Verminephrobacter eiseniae (strain EF01-2): trpD, Anthranilate phosphoribosyltransferase (A1WH74; by sequence model)
- Vesicomyosocius okutanii subsp. Calyptogena okutanii (strain HA): trpD, Anthranilate phosphoribosyltransferase (A5CXR3; by sequence model)
- Vibrio campbellii (strain ATCC BAA-1116): trpD, Anthranilate phosphoribosyltransferase (A7MRZ7; by sequence model)
- Vibrio cholerae serotype O1 (strain ATCC 39315 / El Tor Inaba N16961): trpD, Anthranilate phosphoribosyltransferase (Q9KST4; by sequence model)
- Vibrio cholerae serotype O1 (strain ATCC 39541 / Classical Ogawa 395 / O395): trpD, Anthranilate phosphoribosyltransferase (A5F210; by sequence model)
- Vibrio parahaemolyticus serotype O3:K6 (strain RIMD 2210633): trpD, Anthranilate phosphoribosyltransferase (P22096; by sequence model)
- Vibrio vulnificus (strain CMCP6): trpD, Anthranilate phosphoribosyltransferase (Q8D8B4; by sequence model)
- Vibrio vulnificus (strain YJ016): trpD, Anthranilate phosphoribosyltransferase (Q7MM54; by sequence model)
- Xanthobacter versatilis: trpD, Anthranilate phosphoribosyltransferase (A7INK3; by sequence model)
- Xanthomonas campestris pv. campestris (strain 8004): trpD, Anthranilate phosphoribosyltransferase (Q4UZF9; by sequence model)
- Xanthomonas campestris pv. campestris (strain ATCC 33913 / DSM 3586 / NCPPB 528 / LMG 568 / P 25): trpD, Anthranilate phosphoribosyltransferase (Q8PD71; by sequence model)
- Xanthomonas campestris pv. campestris (strain B100): trpD, Anthranilate phosphoribosyltransferase (B0RMZ8; by sequence model)
- Xanthomonas citri pv. citri (strain 306): trpD, Anthranilate phosphoribosyltransferase (Q8PQ48; by sequence model)
- Xanthomonas euvesicatoria pv. vesicatoria (strain 85-10) (Xanthomonas campestris pv. vesicatoria): trpD, Anthranilate phosphoribosyltransferase (Q3BYB6; by sequence model)
- Xanthomonas oryzae pv. oryzae (strain MAFF 311018): trpD, Anthranilate phosphoribosyltransferase (Q2NYD6; by sequence model)
- Xanthomonas oryzae pv. oryzae (strain PXO99A): trpD, Anthranilate phosphoribosyltransferase (B2SL02; by sequence model)
- Xylella fastidiosa (strain 9a5c): trpD, Anthranilate phosphoribosyltransferase (Q9PGT6; by sequence model)
- Xylella fastidiosa (strain M12): trpD, Anthranilate phosphoribosyltransferase (B0U1N9; by sequence model)
- Xylella fastidiosa (strain M23): trpD, Anthranilate phosphoribosyltransferase (B2I6S4; by sequence model)
- Xylella fastidiosa (strain Temecula1 / ATCC 700964): trpD, Anthranilate phosphoribosyltransferase (Q87EX3; by sequence model)
- Yersinia pestis: trpD, Anthranilate phosphoribosyltransferase (Q8ZEG7; by sequence model)
- Yersinia pestis (strain Pestoides F): trpD, Anthranilate phosphoribosyltransferase (A4TJ65; by sequence model)
- Yersinia pestis bv. Antiqua (strain Antiqua): trpD, Anthranilate phosphoribosyltransferase (Q1C7P0; by sequence model)
- Yersinia pestis bv. Antiqua (strain Nepal516): trpD, Anthranilate phosphoribosyltransferase (Q1CJ26; by sequence model)
- Yersinia pseudotuberculosis serotype I (strain IP32953): trpD, Anthranilate phosphoribosyltransferase (Q66AK2; by sequence model)
- Yersinia pseudotuberculosis serotype IB (strain PB1/+): trpD, Anthranilate phosphoribosyltransferase (B2K3W4; by sequence model)
- Yersinia pseudotuberculosis serotype O:1b (strain IP 31758): trpD, Anthranilate phosphoribosyltransferase (A7FI31; by sequence model)
- Yersinia pseudotuberculosis serotype O:3 (strain YPIII): trpD, Anthranilate phosphoribosyltransferase (B1JKS0; by sequence model)

Literature: PMID:3535653, PMID:11298741
